MNXR198490: homoaconitate hydratase

Reaction: homocitric acid (MNXM1363996) = 3 H(+) (MNXM1) + cis-homoaconitate (MNXM920) + H2O (WATER)
Mass and charge balanced.
Compounds:
- homocitric acid (MNXM1363996; chebi:17852), C7H10O7, charge 0, SMILES O=C(O)CCC(O)(CC(=O)O)C(=O)O
- H(+) (MNXM1; mnx:PROTON), H, charge 1, SMILES [H+]
- cis-homoaconitate (MNXM920; chebi:58174), C7H5O6, charge -3, SMILES O=C([O-])/C=C(/CCC(=O)[O-])C(=O)[O-]
- H2O (WATER; mnx:WATER), H2O, charge 0, SMILES [H]O[H]
EC numbers: 4.2.1.36 (homoaconitate hydratase)

The same reaction in each source database:
- SABIO-RK 3238: Homocitrate = H2O + But-1-ene-1,2,4-tricarboxylate
